Ammonia
Danio rerio, Comparative Toxicogenomics Database, MeSH D000641

Ammonia results in decreased expression of mRNA:
- dio3b (PMID 33745965)

Ammonia results in increased expression of mRNA:
- slc16a2 (PMID 33745965)

Interactions in context:
- Ammonia inhibits the reaction [Thyroxine results in increased expression of DIO3B mRNA] (PMID 33745965)
- Ammonia inhibits the reaction [Thyroxine results in increased expression of SLC16A2 mRNA] (PMID 33745965)
- Ammonia inhibits the reaction [Thyroxine results in increased expression of THRAA mRNA] (PMID 33745965)
- Ammonia inhibits the reaction [Thyroxine results in increased expression of THRB mRNA] (PMID 33745965)

Effects on cell and tissue processes:
- Ammonia affects embryo development, in Embryo, Nonmammalian (PMID 33745965)
- [Ammonia affects embryo development] which affects nematode larval development, in Embryo, Nonmammalian (PMID 33745965)
- Ammonia affects larval locomotory behavior, in Embryo, Nonmammalian (PMID 33745965)
- [Ammonia affects larval locomotory behavior] which affects swimming behavior, in Embryo, Nonmammalian (PMID 33745965)
- [Ammonia affects response to light stimulus] which affects larval locomotory behavior, in Embryo, Nonmammalian (PMID 33745965)
- Ammonia affects the reaction [[Thyroxine affects response to light stimulus] which affects larval locomotory behavior], in Embryo, Nonmammalian (PMID 33745965)
- Ammonia affects nematode larval development, in Embryo, Nonmammalian (PMID 33745965)
- Ammonia affects response to light stimulus, in Embryo, Nonmammalian (PMID 33745965)
